Relations of Homo sapiens PLA2G2A in Recon X, through Pathway Commons
The pairs below are inferred automatically from reactions and complexes. Any citations are for those, not for the pair itself.

PLA2G2A catalyses a step that follows the step catalysed by ABCB4 [PMID 7912658, 8300559, 9188469, 9272153, 9417066, 9886417 and 5 more]; ATP10A [PMID 9272153, 9417066, 10856717, 11353404]; CEPT1 [PMID 1904318, 2925608, 2925633, 8083230, 9272153, 9417066 and 19 more]; CHPT1 [PMID 9272153, 9417066]; PTDSS1 [PMID 9272153, 9417066, 9642289, 12359733, 18614531, 19014349 and 1 more]; SELENOI [PMID 2925633, 9272153, 9417066, 10092647, 10191259, 10336645 and 12 more].
PLA2G2A catalyses a step that precedes the step catalysed by CLC [PMID 9272153, 9417066, 9430701]; LGALS13 [PMID 9272153, 9417066, 9430701]; PLA2G4A [PMID 1904318, 2925608, 8083230, 9272153, 9417066, 9430701 and 13 more]; SLC27A4 [PMID 9, 2009, 8300559, 9188469, 9272153, 9886417 and 7 more].
PLA2G2A controls consumption of 1,2-diacyl-sn-glycero-3-phosphocholine(1+) [PMID 8300559, 9188469, 9272153, 9417066, 9886417, 10455175 and 3 more].
PLA2G2A controls production of lysophosphatidylcholine [PMID 8300559, 9188469, 9272153, 9417066, 9886417, 10455175 and 3 more].